MNXR144761: Sulfur oxidoreductase

Reaction: AH2 + sulfur = hydrogen sulfide + A
Not balanced or not checked.
Compounds:
- AH2 (MNXM1102421; seedM:cpd11610)
- sulfur (MNXM1107418; chebi:26833), S, charge 0, SMILES S
- hydrogen sulfide (MNXM1366460; chebi:29919), HS, charge -1, SMILES [H][S-]
- A (MNXM35; chebi:13193), H4*, charge 0, SMILES [H][*]([H])([H])[H]

The same reaction in each source database:
- ModelSEED rxn11983 (Sulfur oxidoreductase): S + AH2 = H2S + A
